Organism: Deinococcus geothermalis (strain DSM 11300 / CIP 105573 / AG-3a)

Sub-pathway: glycine from L-serine
Step 1 of 1: Serine hydroxymethyltransferase, gene glyA (Dgeo_0221), UniProt Q1J1W0, EC 2.1.2.1
  (6R)-5,10-methylene-5,6,7,8-tetrahydrofolate + glycine + H2O = (6S)-5,6,7,8-tetrahydrofolate + L-serine [RHEA:15481]
  Cofactors: pyridoxal 5'-phosphate
  Location: Cytoplasm
  Function: Catalyzes the reversible interconversion of serine and glycine with tetrahydrofolate (THF) serving as the one-carbon carrier. This reaction serves as the major source of one-carbon groups required for the biosynthesis of purines, thymidylate, methionine, and other important biomolecules. Also exhibits THF-independent aldolase activity toward beta-hydroxyamino acids, producing glycine and aldehydes, via a retro-aldol mechanism.
  Evidence for the pathway: by sequence model

Pathway: glycine biosynthesis (amino-acid biosynthesis) in Deinococcus geothermalis (strain DSM 11300 / CIP 105573 / AG-3a).
